Impact of Cancer Cachexia on Cardiac and Skeletal Muscle: Role of Exercise Training
Impact of Cancer Cachexia on Cardiac and Skeletal Muscle: Role of Exercise Training. Cláudia Bordignon, et al. Cancers (Basel). 2022 Jan;14(2):342. PMC8773522, F2

Effects of exercise in muscle and possible mechanisms for treating cachexia. Increase of myokine IL-6 can induce an anti-inflammatory effect, increasing IL-10 and IL-1ra and reducing TNF-alpha. A greater production of antioxidants than pro-oxidants can be responsible for restoring redox homeostasis during exercise. Increased activity of the PI3K/ALT/mTOR pathway and reduced activity of the ubiquitin–proteasome and autophagy–lysosomal pathways can induce protein homeostasis, increasing muscle synthesis and decreasing muscle degradation. The activation of PGC-1alpha can regulate genes involved in mitochondrial biogenesis and redox homeostasis (nuclear respiratory factors 1 and 2 and mitochondrial transcription factor A), increase the expression of GLUT-4, regulate glucose metabolism, and reduce FoxO function and proteolysis.

Text mining of the figure suggests these Mus musculus genes: Tnf, Mtor, alp, Nfe2l1, Nfe2l2
